# S-adenosyl-L-methionine:2-methyl-6-phytyl-1,4-benzoquinol C3-methyltransferase
KEGG reaction R07501

Equation:
2-Methyl-6-phytylquinol + S-Adenosyl-L-methionine <=> 2,3-Dimethyl-5-phytylquinol + S-Adenosyl-L-homocysteine

Compounds:
- S-Adenosyl-L-methionine (C00019, C15H22N6O5S)
- S-Adenosyl-L-homocysteine (C00021, C14H20N6O5S)
- 2-Methyl-6-phytylquinol (C15882, C27H46O2)
- 2,3-Dimethyl-5-phytylquinol (C15883, C28H48O2)

Substrate-product pairs:
- S-Adenosyl-L-methionine / S-Adenosyl-L-homocysteine (RC00003)
- 2-Methyl-6-phytylquinol / 2,3-Dimethyl-5-phytylquinol (RC01662)

Pathways:
- Ubiquinone and other terpenoid-quinone biosynthesis (map00130)
- Metabolic pathways (map01100)
- Biosynthesis of secondary metabolites (map01110)
- Biosynthesis of cofactors (map01240)

Modules:
- Tocopherol/tocotorienol biosynthesis, homogentisate + phytyl/geranylgeranyl-PP => tocopherol/tocotorienol (M00112)

Enzymes:
- 2-methyl-6-phytyl-1,4-hydroquinone methyltransferase (EC 2.1.1.295)

Orthologs:
- MPBQ/MSBQ methyltransferase (VTE3, APG1, K12502): Arabidopsis APG1
- MPBQ/MSBQ methyltransferase (K18534)

Cross-references:
- RHEA: 37982
